Data on one enzyme class from the literature (BRENDA) (part 1 of 3)
Natural substrates and products in Homo sapiens: beta-carotene + O2 -> retinal (the enzyme catalyzes the first step in the synthesis of vitamin A from dietary carotenoids. May also play a role in peripheral vitamin A synthesis from plasma-borne provitamin A carotenoids) [Lindqvist 2002]; beta-carotene + O2 -> retinal (enzyme plays an important role in retinoid synthesis. BCDO may also be a candidate gene for retinal degenerative disease) [Yan 2001]; beta-carotene + O2 -> all-trans-retinal (BCMO1 is a key enzyme in the pathway of retinoid synthesis from carotenoids, regulation of BCMO1 activity, overview) [Fierce 2008]; beta-carotene + O2 -> retinal (two molecules retinal are formed) [Ferrucci 2009]; beta-carotene + O2 -> retinal [Park 2008, Kim 2008]; beta-carotene + O2 -> 2 retinal [Lietz 2010, Kim 2010a]; beta-carotene + O2 -> 2 all-trans-retinal [Pham 2013, Kowatz 2013, Gong 2013, Dela Sena 2013, Lietz 2012, Yamaguchi 2014, Harrison 2020]
Substrates and products in Homo sapiens: beta-cryptoxanthin + O2 -> ? [Lindqvist 2002, Kim 2010a, Lietz 2012, Harrison 2020]; beta-cryptoxanthin + O2 <=> all-trans-retinal + ? [Lindqvist 2002]; beta-carotene + O2 -> retinal [During 1998]; beta-carotene + O2 -> all-trans-retinal [Fierce 2008]; alpha-carotene + O2 -> retinal + ? (one molecule retinal is formed) [Ferrucci 2009]; beta-criptoxanthin + O2 -> retinal + ? (one molecule retinal is formed) [Ferrucci 2009]; catalyses the first step in the conversion of dietary provitamin A carotenoids to vitamin A in the small intestine [Ferrucci 2009]; beta-carotene + O2 -> 2 retinal (substrate binding structure, overview) [Kim 2010a]; BCMO is also active with alpha-carotene, beta-apo-8'-carotenal, and beta-apo-4'-carotenal. The hydrophobicity of residue 108 specifically affects the affinity of beta-carotene 15,15'-monooxygenase for substrates with two ionone rings. Residue 108 may be related to the indirect interaction with the second ionone ring of the substrates with two ionone rings, comparison with apo-carotenoid 15,15'-oxygenase, EC 1.14.99.41, overview [Kim 2010a]; alpha-carotene + O2 -> 2 retinal [Dela Sena 2013]; beta-apo-8'-carotenal + O2 -> retinal + ? [Dela Sena 2013]; beta-cryptoxanthin + O2 -> 2 retinal [Dela Sena 2013]; lycopene + O2 -> 2 acycloretinal [Dela Sena 2013]; shorter beta-apocarotenals, i.e. beta-apo-10-carotenal, beta-apo-12'-carotenal, and beta-apo-14'-carotenal, do not show Michaelis-Menten behavior under the conditions tested. No activity with lutein, zeaxanthin, and 9-cis-beta-carotene. Purified recombinant BCO1 cleaves beta-carotene solely at the central 15-15' bond [Dela Sena 2013]; beta-carotene + O2 -> 2 all-trans-retinal (BCMO1 cleaves at the central 15,15' position of the polyene chain producing two molecules of retinal) [Lietz 2012]; substrate specificity for BCMO1, overview. BCMO1 requires at least one unsubstituted beta-ionone ring for the cleavage of carotenoid substrates, but also the presence and position of methyl groups on the polyene chain are important. Therefore, activity is limited mainly to alpha- and beta-carotene, beta-apo-carotenals and beta-cryptoxanthin [Lietz 2012]; all-trans lycopene + O2 -> ? [Harrison 2020]; alpha-carotene + O2 -> ? [Harrison 2020]; beta-apo-10'-carotenal + O2 -> ? [Harrison 2020]; beta-apo-10'-carotenol + O2 -> ? [Harrison 2020]; beta-apo-12'-carotenal + O2 -> ? [Harrison 2020]; beta-apo-12'-carotenoic acid + O2 -> ? [Harrison 2020]; beta-apo-14'-carotenal + O2 -> ? [Harrison 2020]
Substrates and products in Homo sapiens: beta-apo-8'-carotenal + O2 -> ? [Harrison 2020]; lycopene + O2 -> apo-15-lycopenal [Harrison 2020]; no activity with zeaxanthin orlutein [Harrison 2020]
Cofactors in Homo sapiens: recombinant BCMO1 does not require cofactors [Kowatz 2013]
Metals and ions in Homo sapiens: Fe2+ (required) [Lietz 2010]; Fe2+ (the enzyme is a non-heme iron oxygenase) [Kowatz 2013]; Fe2+ (the enzyme requires Fe2+ as an essential cofactor that binds to four conserved histidine residues in the active centre) [Lietz 2012]
Activators (+) in Homo sapiens: 1-S-octyl-beta-D-thioglucopyranoside (detergent required, maximal activity at 1% w/v) [Lindqvist 2002]; octyl beta-glucoside (detergent required) [Lindqvist 2002]; SDS (detergent required, low activation) [Lindqvist 2002]; sodium cholate (detergent required) [Lindqvist 2002]; Triton X-100 (detergent required) [Lindqvist 2002]; type I cellular retinol-binding protein (i.e. RBP1, RBP1, but not RBP2, is required for the transport of water-insoluble substrates of retinoid pathway enzymes, e.g. of BCMO1, into the cell, and acts as an intracellular sensor of retinoid status that, when present as apo-RBP1, stimulates BCMO1 activity and the conversion of carotenoids to retinoids) [Fierce 2008]; 2-mercaptoethanol [Lietz 2010]; apo-12'-carotenal [Lietz 2010]; GSH [Lietz 2010]
Inhibitors (-) in Homo sapiens: 2,2'-dipyridyl [Lindqvist 2002, Lietz 2010]; PCMB [Lindqvist 2002]; desferrioxamine (noncompetitive inhibitor) [During 2001]; 13-cis-retinal [Lietz 2010]; 4-chloromercuribenzoate [Lietz 2010]; 4-hydroxymercuribenzoate [Lietz 2010]; 9-cis-retinal [Lietz 2010]; all-trans retinal [Lietz 2010]; apo-8'-carotenal [Lietz 2010]; beta-carotene [Lietz 2010]; N-ethylmaleimide [Lietz 2010]; o-phenanthroline [Lietz 2010]; retinyl acetate [Lietz 2010]; 3-[(3-cholamidopropyl)dimethylammonio]-1-propanesulfonate (at 0.245%) [Kowatz 2013]; hexaethylene glycol monooctyl ether (at 0.195-0.78%) [Kowatz 2013]; addition of detergents fails to increase BCMO1 enzymatic activity, but short chain aliphatic detergents such as C8E4 and C8E6 decrease enzymatic activity probably by interacting with the substrate binding site [Kowatz 2013]; n-octyl-beta-D-thioglucopyranoside (at 0.56%) [Kowatz 2013]; tetraethylene glycol monooctyl ether (at 0.125-0.5%) [Kowatz 2013]
KM in Homo sapiens: 0.0071 mM for beta-carotene [Lindqvist 2002]; 0.03 mM for beta-cryptoxanthin [Lindqvist 2002]; 0.0016 mM for beta-carotene [During 1998]; 0.028 mM for beta-carotene (T381L mutant) [Park 2008]; 0.031 mM for beta-carotene (wild-type) [Park 2008]; 0.006-0.031 mM for beta-carotene (pH 7.5-8.0, 37°C, recombinant enzyme) [Lietz 2010]; Michaelis-Menten kinetics of wild-type enzyme and mutants K108L and K108F with beta-carotene and beta-apo-8'-carotenal, overview [Kim 2010a]; 0.03 mM for beta-carotene (pH 8.0, 37°C, recombinant wild-type enzyme) [Kim 2010a]; 0.088 mM for beta-carotene (pH 8.0, 37°C, recombinant mutant K108L) [Kim 2010a]; 0.215 mM for beta-carotene (pH 8.0, 37°C, recombinant mutant K108F) [Kim 2010a]; Michaelis-Menten kinetics, overview [Kowatz 2013]; 0.0137-0.0148 mM for beta-carotene (recombinant enzyme, pH 7.5, temperature not specified in the publication) [Kowatz 2013]; 0.0172 mM for beta-carotene (recombinant His6-tagged enzyme, pH and temperature not specified in the publication) [Dela Sena 2013]; 0.014 mM for beta-carotene (pH and temperature not specified in the publication) [Harrison 2020]
kcat in Homo sapiens: 0.011 s-1 for beta-carotene [Lindqvist 2002]; 0.668 s-1 for beta-cryptoxanthin [Lindqvist 2002]; 0.0395 s-1 for beta-carotene (pH 8.0, 37°C, recombinant mutant K108L) [Kim 2010a]; 0.04 s-1 for beta-carotene (pH 8.0, 37°C, recombinant mutant K108F) [Kim 2010a]; 0.046 s-1 for beta-carotene (pH 8.0, 37°C, recombinant wild-type enzyme) [Kim 2010a]; 7.5-8.5 s-1 for beta-carotene (recombinant enzyme, pH 7.5, temperature not specified in the publication) [Kowatz 2013]
Specific activity in Homo sapiens: 1.97 µmol/min/mg [Kim 2008]; 0.0022 µmol/min/mg (purified recombinant His6-tagged enzyme, pH and temperature not specified in the publication) [Dela Sena 2013]
Function in Homo sapiens: physiological function (competitive regulation of human intestinal beta-carotene 15,15'-monooxygenase 1 (BCMO1) gene expression by hepatocyte nuclear factor (HNF)-1alpha and HNF-4alpha, which are liver-enriched transcription factors that are also expressed in the small intestine, overview) [Yamaguchi 2014]; metabolism (the enzyme is responsible for the conversion of provitamin A carotenoids to vitamin A) [Harrison 2020]
Expression in Homo sapiens: down-regulated (endogenous nuclear HNF-1alpha and HNF-4alpha proteins competitively bind these sites in Caco-2 BBe cells. BCMO1 gene expression levels and promoter activity are significantly decreased in HNF-1alpha siRNA-transfected Caco-2 BBe cells. In contrast, HNF-4alpha siRNA-transfected cells exhibit a significant increase in BCMO1 gene expression and promoter activity. Mutation of these overlapping binding sites dramatically decreases BCMO1 promoter activity) [Yamaguchi 2014]; up-regulated (endogenous nuclear HNF-1alpha and HNF-4alpha proteins competitively bind these sites in Caco-2 BBe cells. BCMO1 gene expression levels and promoter activity are significantly decreased in HNF-1alpha siRNA-transfected Caco-2 BBe cells. In contrast, HNF-4alpha siRNA-transfected cells exhibit a significant increase in BCMO1 gene expression and promoter activity. Mutation of these overlapping binding sites dramatically decreases BCMO1 promoter activity) [Yamaguchi 2014]
Localisation in Homo sapiens: cytosol [Kowatz 2013, Lietz 2012]; soluble (BCMO1 is soluble and its enzymatic activity is not dependent on a membrane-like environment) [Kowatz 2013]
Source tissue in Homo sapiens: intestine (high levels of BCO mRNA, highest level in jejunum) [Lindqvist 2002]; kidney (high levels of BCO mRNA) [Lindqvist 2002]; liver (high levels of BCO mRNA) [Lindqvist 2002]; ovary (low levels of BCO mRNA) [Lindqvist 2002]; prostate gland (low levels of BCO mRNA) [Lindqvist 2002]; skeletal muscle (low levels of BCO mRNA) [Lindqvist 2002]; testis (low levels of BCO mRNA) [Lindqvist 2002]; Caco-2 cell (intestinal cell line Caco-2/subclone TC7) [During 1998, During 2001]; Caco-2 cell (when TC7 cells are maintained in serum-free medium, activity is increased 8.2fold after 19 days of postconfluence) [During 1998]; intestine (activity detected in two subclones of Caco-2, PF11 and TC7. When TC7 cells are maintained in serum-free medium, activity is increased 8.2fold after 19 days of postconfluence. No activity detected in IPEC-1, HepG2, HL60, Wurzburg, or parent Caco-2, PF11 and TC7) [During 1998]; brain [Yan 2001]; kidney [Yan 2001, Lietz 2012]; liver [Yan 2001, During 2001, Gong 2013]; retina (enzyme is highly expressed in retinal pigment epithelium) [Yan 2001]; stomach [Yan 2001, Lietz 2010]; testis [Yan 2001, Lietz 2012]; no activity is detected in adult stomach tissue [During 2001]; small intestine (mucosa) [During 2001]; blood [Ferrucci 2009]; small intestine [Ferrucci 2009, Lietz 2012]; A-704 cell (human kidney cell line) [Park 2008]; adrenal gland [Lietz 2010, Lietz 2012]; colon [Lietz 2010, Lietz 2012]; D-407 cell [Lietz 2010]; epithelial cell (of several tissues including stomach, intestine, colon, prostate glands, and endometrium) [Lietz 2010]; intestine (mucosa) [Lietz 2010]; kidney (high level, in distal and proximal tubular structures) [Lietz 2010]; liver (high level) [Lietz 2010]; BCMO1 expression in the exocrine portion of the pancreas, epidermis of the skin, and ciliary body pigment epithelia and RPE of the eye [Lietz 2010]; ovary [Lietz 2010, Lietz 2012]; prostate gland [Lietz 2010]; skeletal muscle [Lietz 2010, Lietz 2012]; skin (epidermis) [Lietz 2010]; testis (Leydig and Sertoli cells) [Lietz 2010]; uterine endometrium [Lietz 2010, Lietz 2012]; colonic cancer cell [Pham 2013]; LoVo cell [Pham 2013]; quantitative reverse-transcriptase PCR enzyme expression analysis [Pham 2013]; A-549 cell (immunostaining of CMO1 in the A549 cells, overview) [Gong 2013]; alveolar cell [Gong 2013]; intestine [Gong 2013, Yamaguchi 2014]; real-time quantitative RT-PCR enzyme expression analysis [Gong 2013]; pneumocyte [Gong 2013]
Source tissue in Homo sapiens: ciliary body [Lietz 2012]; eye [Lietz 2012]; gland [Lietz 2012]; hepatocyte [Lietz 2012]; intestinal mucosa [Lietz 2012]; keratinocyte (of skin squamous epithelium) [Lietz 2012]; mammary gland [Lietz 2012]; pancreas (cells comprising the exocrine gland) [Lietz 2012]; prostate (glandular cells) [Lietz 2012]; retinal pigment epithelium [Lietz 2012]; stomach (mucosal and glandular cells) [Lietz 2012]; Caco-2 BBe cell [Yamaguchi 2014]
Variants in Homo sapiens: T381L (mutant, shows 1.5fold higher catalytic efficiency for beta-carotene and 1.7fold higher retinal production than the wild-type) [Park 2008]; A379V (naturally occuring polymorphism, the mutation causes 33% reduced BCMO1 activity compared to wild-type in vitro and 32% reduced conversion of beta-carotene after a pharmacological dose in female volunteers) [Lietz 2010]; N329T (naturally occuring polymorphism) [Lietz 2010]; R228C (naturally occuring polymorphism) [Lietz 2010]; R267S (naturally occuring polymorphism, the mutation does not show any effect on BCMO1 activity in vitro and in vivo) [Lietz 2010]; R267S/A379V (naturally occuring polymorphism, the mutation causes 57% reduced BCMO1 activity compared to wild-type in vitro and 69% reduced conversion of beta-carotene after a pharmacological dose in female volunteers) [Lietz 2010]; R537K (naturally occuring polymorphism) [Lietz 2010]; T170M (naturally occuring polymorphism, the mutant shows 90% reduced BCMO1 activity compared to wild-type in vitro causing hypercarotenemia and hypovitaminose A) [Lietz 2010]; T381L (naturally occuring polymorphism, the mutant shows 75% increased BCMO1 activity compared to wild-type in vitro) [Lietz 2010]; T382P (naturally occuring polymorphism) [Lietz 2010]; Y236S (naturally occuring polymorphism) [Lietz 2010]; K108F (site-directed mutagenesis, the mutant shows highly decreased affinity for substrates with ionone rings at both ends, such as alpha-carotene, beta-carotene, and beta-cryptoxanthin, and a 7.2fold increased Km for beta-carotene compared to the wild-type enzyme. But the mutation has little effect on the affinity of the enzyme for substrates with one ionone ring and one open-chain end, such as beta-apo-4'-carotenal and beta-apo-8'-carotenal) [Kim 2010a]; K108L (site-directed mutagenesis, the mutant shows highly decreased affinity for substrates with ionone rings at both ends, such as alpha-carotene, beta-carotene, and beta-cryptoxanthin, and a 2.9fold increased Km for beta-carotene compared to the wild-type enzyme. But the mutation has little effect on the affinity of the enzyme for substrates with one ionone ring and one open-chain end, such as beta-apo-4'-carotenal and beta-apo-8'-carotenal) [Kim 2010a]; LoVo cells are transfected with either BCMO1 siRNA or scrambled siRNA. BCMO1 siRNA knockdown increases migration and invasion in LoVo cells and increased the expression of MMP7 and MMP28 [Pham 2013]
Subunits in Homo sapiens: tetramer [Lindqvist 2002]; x * 63000, SDS-PAGE [Fierce 2008]; x * 64000, recombinant enzyme [Lietz 2010]; BCMO three-dimensional structure, with entrance of active tunnel and the hydrophobic patch, including Pro101, Cys102, Ile105, Phe106, Lys108, Leu258, Thr262, and Tyr264, modelling, overview [Kim 2010a]; monomer (1 x 65200, recombinant enzyme with C-terminal TEV-, His6- and 1D4-tags, SDS-PAGE) [Kowatz 2013]; x * 63702, His-tagged enzyme, sequence calculation [Dela Sena 2013]; monomer (1 * 60000, SDS-PAGE) [Harrison 2020]
Molecular weight in Homo sapiens: 230000 Da (gel filtration) [Lindqvist 2002]; 63000 Da (x * 63000, SDS-PAGE) [Fierce 2008]; 62000 Da (theoretical) [Park 2008]; 65000 Da (determined by SDS-PAGE) [Park 2008]; 63000 Da (determined by SDS-PAGE) [Kim 2008]; 63400 Da (theoretical, His-tagged protein) [Kim 2008]; 64000 Da (x * 64000, recombinant enzyme) [Lietz 2010]; 60000 Da (recombinant enzyme with C-terminal TEV-, His6- and 1D4-tags, gel filtration) [Kowatz 2013]; 63702 Da (x * 63702, His-tagged enzyme, sequence calculation) [Dela Sena 2013]
pH optimum in Homo sapiens: 8 (assay at) [Fierce 2008, Kim 2010a]; 8 (activity assay) [Park 2008, Kim 2008]; 7.5-8 [Lietz 2010]; 7.5 (assay at) [Kowatz 2013]
Temperature optimum in Homo sapiens: 37 °C (assay at) [Fierce 2008, Kim 2010a]; 37 °C (activity assay) [Park 2008, Kim 2008]; 37 °C [Lietz 2010]
Cloning in Homo sapiens: expression by an baculovirus/Spodoptera frugiperda 9 insect cell system [Lindqvist 2002]; baculovurus expressed [Yan 2001]; EST library screening, DNA and amino acid sequence determination and analysis, expression of His-tagged enzyme in Escherichia coli [Fierce 2008]; into a Flag fusion-modified mammalian expression vector pcDNA3 and into the bacterial vectors pET-15b and pGEX-4T2 [Park 2008]; into the vector pET-24b+ for expression in Escherichia coli ER2566 cells [Kim 2008]; identification of ligand binding sites on the bcmo1 promoter, transcriptional regulation, overview [Lietz 2010]; BCMO gene, DNA and mino acid sequence determination and analysis, expression in Escherichia coli strain ER2566 [Kim 2010a]; quantitative reverse-transcriptase PCR enzyme expression analysis [Pham 2013]; gene BCMO1, expression of enzyme with C-terminal C-terminal TEV-, His6- and 1D4-tags in Spodoptera frugiperda Sf9 cells using the baculovirus transfection method [Kowatz 2013]; real-time quantitative RT-PCR enzyme expression analysis [Gong 2013]; expression of BCO1 with a C-terminal polyhistidine tag in Escherichia coli strain BL21-Gold(DE3) [Dela Sena 2013]; gene BCMO1, overlapping binding sites for HNF-1alpha and HNF-4alpha in the human BCMO1 gene proximal promoter. Endogenous nuclear HNF-1alpha and HNF-4alpha proteins competitively bind these sites in Caco-2 BBe cells. BCMO1 gene expression levels and promoter activity are significantly decreased in HNF-1alpha siRNA-transfected Caco-2 BBe cells. In contrast, HNF-4alpha siRNA-transfected cells exhibit a significant increase in BCMO1 gene expression and promoter activity. Mutation of these overlapping binding sites dramatically decreases BCMO1 promoter activity. Quantitative real-time reverse transcription-PCR enzyme expression analysis and BCMO1 promoter activity analysis [Yamaguchi 2014]; expressed in Sf9 insect cells [Harrison 2020]
Purification in Homo sapiens: recombinant His-tagged enzyme from Escherichia coli by nickel affinity chromatography [Fierce 2008]; using a HiTrap Chelating HP column [Park 2008]; using a His-Trap HP affinity chromatography column [Kim 2008]; recombinant enzyme from Escherichia coli by affinity and anion exchange chromatography [Kim 2010a]; recombinant enzyme with C-terminal TEV-, His6- and 1D4-tags from Spodoptera frugiperda Sf9 cells by Co2+ affinity chromatography and gel filtration in absence of detergent [Kowatz 2013]; recombinant BCO1 with a C-terminal polyhistidine tag from Escherichia coli strain BL21-Gold(DE3) by cobalt affinity chromatography [Dela Sena 2013]
Application in Homo sapiens: analysis (BCMO function in mammalian cells is analyzed by a retinoic acid receptor assay, which responds to the metabolic conversion of beta-carotene to retinoic acid in vivo, this tool can be used to screen more active BCMO for the industrial and pharmacological purpose of retinal production from beta-carotene) [Park 2008]
Natural substrates and products in Rattus norvegicus: beta-carotene + O2 -> retinal (conversion of the plant product beta-carotene into a product necessary for the growth and life of the animal organism) [Goodman 1969]; beta-carotene + O2 -> retinal [Takitani 2008a, Takitani 2008b]; beta-carotene + O2 -> 2 retinal [Lietz 2010]; beta-carotene + O2 -> 2 all-trans-retinal [Lietz 2012, Takitani 2016, Takahashi 2015]
Substrates and products in Rattus norvegicus: 13-cis-beta-carotene + O2 -> retinal (11.4% of the activity with all-trans-beta-carotene) [Grolier 1997]; alpha-carotene + O2 -> retinal (8.2% of the activity with all-trans-beta-carotene) [Grolier 1997]; beta-apo-10'-carotenal + O2 <=> ? [Grolier 1997]; beta-apo-8'-carotenal + O2 <=> ? [Grolier 1997]; beta-cryptoxanthin + O2 <=> ? [Grolier 1997]; 9,13-dicis-beta-carotene + O2 -> ? [Lietz 2012]; alpha-carotene + O2 -> 2 all-trans-retinal [Lietz 2012]; beta-apo-10'-carotenal + O2 -> ? [Lietz 2012]; beta-apo-12'-carotenal + O2 -> ? [Lietz 2012]; beta-apo-8'-carotenal + O2 -> ? [Lietz 2012]; beta-carotene + O2 -> 2 all-trans-retinal (BCMO1 cleaves at the central 15,15' position of the polyene chain producing two molecules of retinal) [Lietz 2012]; beta-cryptoxanthin + O2 -> ? [Lietz 2012]; substrate specificity for BCMO1, overview. BCMO1 requires at least one unsubstituted beta-ionone ring for the cleavage of carotenoid substrates, but also the presence and position of methyl groups on the polyene chain are important. Therefore, activity is limited mainly to alpha- and beta-carotene, beta-apo-carotenals and beta-cryptoxanthin. Specificity of BCMO1 towards substrates decreased in the order: beta-carotene, beta-cryptoxanthin, beta-apo-8'-carotenal, beta-apo-4'-carotenal, alpha-carotene, gamma-carotene [Lietz 2012]
Metals and ions in Rattus norvegicus: Iron (the iron-dependent enzyme is sensitive to copper status in vivo) [During 1999]; Fe2+ (required) [Lietz 2010]; Fe2+ (the enzyme requires Fe2+ as an essential cofactor that binds to four conserved histidine residues in the active centre) [Lietz 2012]
Activators (+) in Rattus norvegicus: glycocholate (plus lecithin, stimulates) [Goodman 1969]; GSH (stimulates) [Goodman 1969]; lecithin (plus glycocholate, stimulates) [Goodman 1969]; SDS (2-6 mg, stimulates) [Goodman 1969]; hexadecyl trimethyl ammonium bromide (stimulates) [Goodman 1967]; lecithin (egg or plant lecithin stimulates) [Goodman 1967]; linoleic acid (stimulates) [Goodman 1967]; lysolecithin (lysolecithin, stimulates) [Goodman 1967]; monoolein (significant stimulation) [Goodman 1967]; the enzyme is completely inactive in absence of any added bile salt or detergent [Goodman 1967]; oleyl acid phosphate (stimulates) [Goodman 1967]; palmitic acid (stimulates) [Goodman 1967]; SDS (stimulates) [Goodman 1967]; sodium dodecyl phosphate (stimulates) [Goodman 1967]; sphingomyelin (stimulates) [Goodman 1967]; Tween 20 (stimulates) [Goodman 1967]; Tween 40 (stimulates) [Goodman 1967]; Tween 80 (stimulates) [Goodman 1967]; 2-mercaptoethanol [Lietz 2010]; GSH [Lietz 2010]; influence of different types of fats on intestinal and hepatic BCMO1 activity, overview [Lietz 2010]
Inhibitors (-) in Rattus norvegicus: Ag+ [Goodman 1969]; iodoacetamide [Goodman 1969, Goodman 1967, Lietz 2010]; NEM [Goodman 1969, Goodman 1967]; p-hydroxymercuribenzoate [Goodman 1969, Goodman 1967]; sodium arsenide [Goodman 1969, Goodman 1967]; 1,10-phenanthroline [Goodman 1967]; 2,2'-dipyridyl [Goodman 1967, Lietz 2010]; EDTA (0.02 mM, very slight inhibition) [Goodman 1967]; canthaxanthin (mixed inhibition) [Grolier 1997]; zeaxanthin (non-competitive) [Grolier 1997]; 9-cis retinoic acid (suppresses the upregulation by vitamin A deficiency) [Takitani 2006]; all-trans retinoic acid (suppresses the upregulation by vitamin A deficiency) [Takitani 2006]; 4-chloromercuribenzoate [Lietz 2010]; 4-hydroxymercuribenzoate [Lietz 2010]; EDTA (slight inhibition) [Lietz 2010]; influence of different types of fats on intestinal and hepatic BCMO1 activity, overview [Lietz 2010]; N-ethylmaleimide [Lietz 2010]; Na-arsenite [Lietz 2010]; o-phenanthroline [Lietz 2010]
Ki in Rattus norvegicus: 0.0016 mM for canthaxanthin [Grolier 1997]; 0.0078 mM for zeaxanthin [Grolier 1997]
KM in Rattus norvegicus: 0.0033 mM for beta-carotene (intestinal enzyme) [Goodman 1969]; 0.0033 mM for beta-carotene [Goodman 1967]; 0.0035 mM for 13-cis-beta-carotene [Grolier 1997]; 0.0057 mM for all-trans-beta-carotene [Grolier 1997]; 0.0062 mM for alpha-carotene [Grolier 1997]; 0.0067 mM for beta-cryptoxanthin [Grolier 1997]; 0.0077 mM for beta-apo-8'-carotenal [Grolier 1997]; 0.0085 mM for beta-apo-8'-carotenal [Grolier 1997]; 0.0092 mM for beta-apo-10'-carotenal [Grolier 1997]; 0.00052-0.0059 mM for beta-carotene (pH 7.7, 37°C) [Lietz 2010]
Function in Rattus norvegicus: physiological function (BCO1 catalyzes central cleavage of provitamin A carotenoids at 15,15' double bond to form two molecules of all-trans-retinal which can be further metabolized to vitamin A and its derivatives) [Raghuvanshi 2015]; metabolism (the major fraction of retinol (recovered as retinyl esters) and carotinoids are packed into chylomicrons, which are released into the lymphocytic circulation) [Takitani 2016]; physiological function (after absorption by the intestinal epithelial cells, a portion of the beta-carotene is cleaved to retinal by enzyme BCMO, which is the major beta-carotene-metabolizing enzyme and has a critical role in maintaining retinol levels) [Takitani 2016]; malfunction (placental expression of BCMO1 and BCMO2 is altered in nitrofen-exposed rat fetuses with congenital diaphragmatic hernia, CDH. Pulmonary hypoplasia and congenital diaphragmatic hernia pathogenesis involve low pulmonary retinol levels and disrupted retinoid signaling pathway. Markedly increased decidual Bcmo1,2 immunoreactivity is observed in placental CDH group compared to controls, although not in pulmonary and liver immunoreactivity) [Takahashi 2015]; physiological function (retinoids are essential for fetal and lung development. Beta-carotene (BC) is the main dietary retinoid source and beta-carotene-15,15'-oxygenase-1 and 2 (Bcmo1,2) is the primary enzyme generating retinoid from BC in adult mammalian tissues. Placenta has a major role in the retinol homeostasis in fetal life: Since there is no fetal retinol synthesis, maternal retinol has to cross the placenta. The placental BCMO1 and 2 expression is tightly controlled by placental retinol level and the maternal ROH status controls fetal uptake of intact beta-carotene) [Takahashi 2015]
Expression in Rattus norvegicus: down-regulated (expression of enzyme BCMO1 is lower in liver and intestine from dehydroepiandrosterone fed rats but higher in testis and unaffected in lung and kidney compared to controls) [Takitani 2016]; up-regulated (expression of enzyme BCMO1 is lower in liver and intestine from dehydroepiandrosterone fed rats but higher in testis and unaffected in lung and kidney compared to controls) [Takitani 2016]; up-regulated (nitrofen increases maternal but not fetal Bcmo1,2 expression in the placenta in nitrofen-induced congenital diaphragmatic hernia, CDH, group. The markedly increased decidual Bcmo1,2 expression suggests that nitrofen may trigger local, decidual retinol synthesis in the nitrofen model of CDH) [Takahashi 2015]
Localisation in Rattus norvegicus: cytosol [Raghuvanshi 2015, Takahashi 2015]; subcellular expression and localization of BCO1 and BCO2 proteins in rat liver and intestine, overview [Raghuvanshi 2015]; mitochondrion [Takahashi 2015]

Enzyme: EC 1.13.11.63: beta-carotene 15,15'-dioxygenase.
Synonyms: BC-15,15'-oxygenase, BCM, BCMO, Bcmo1, Bcmo2, BCO, BCO1, BCO2, Bcox, beta,beta-carotene 15,15'-mono-oxygenase 1, beta,beta-carotene 15,15'-monooxygenase, beta,beta-carotene 15,15'-monooxygenase 1, beta,beta-carotene 15,15'-monooxygenase-1, beta,beta-carotene 15,15-monooxygenase 1, beta,beta-carotene-15,15'-monooxygenase, beta,beta-carotene-15,15'-oxygenase, beta-carotene 15,15' oxygenase, beta-carotene 15,15'-monooxygenase, beta-carotene 15,15'-monooxygenase 1, beta-carotene 15,15'-oxygenase, beta-carotene 15,15-monooxygenase, beta-carotene dioxygenase 1, beta-carotene oxygenase 2, beta-carotene-15,15'-dioxygenase, beta-carotene-15,15'-monooxygenase, beta-carotene-15,15'-oxygenase, beta-carotene-15,15'-oxygenase-1, beta-carotene-15,15'-oxygenase-2, beta-CD, betaCDIOX, betaCO, BLH, brp/blh-family beta-carotene monooxygenase, brpA, carotenoid oxygenase, Ci-BCO, CMO1, NinaB
KEGG pathways: Retinol metabolism
MetaCyc pathways: retinol biosynthesis
Protein in Homo sapiens: BCO1 (Q9HAY6) [Lindqvist 2002, Yan 2001, Ferrucci 2009, Park 2008, Kim 2008, Kim 2010a, Lietz 2012, Yamaguchi 2014, Harrison 2020]; studied in [During 1998, During 2001, Fierce 2008, Lietz 2010]; BCO1 (Q9HAY6) (gene Bcmo1) [Pham 2013, Kowatz 2013]; BCO1 (Q9HAY6) (gene cmo1) [Gong 2013]; BCO1 (Q9HAY6) (gene BCMO1; gene Bcmo1) [Dela Sena 2013]
Names used in Homo sapiens: BCO [Lindqvist 2002]; beta-carotene 15,15'-monooxygenase [Lindqvist 2002, Ferrucci 2009]; Bcmo1 [Fierce 2008, Ferrucci 2009, Lietz 2010, Pham 2013, Kowatz 2013, Gong 2013, Lietz 2012, Yamaguchi 2014]; beta-carotene-15,15'-monooxygenase [Fierce 2008, Park 2008]; BCMO [Park 2008, Kim 2010a]; beta,beta-carotene 15,15'-monooxygenase [Kim 2008, Pham 2013]; beta,beta-carotene 15,15'-monooxygenase 1 [Lietz 2010]; beta,beta-carotene 15,15'-monooxygenase-1 [Lietz 2010]; beta-carotene 15,15-monooxygenase [Kim 2010a]; beta,beta-carotene-15,15'-monooxygenase [Kowatz 2013]; CMO1 [Gong 2013]; BCO1 [Dela Sena 2013, Harrison 2020]; beta-carotene 15,15'-oxygenase [Dela Sena 2013]; beta,beta-carotene 15,15-monooxygenase 1 [Lietz 2012]; beta-carotene 15,15'-dioxygenase [Harrison 2020]; beta-carotene-15,15'-oxygenase [Harrison 2020]
Protein in Rattus norvegicus: studied in [Villard 1986, Lakshman 1989, Goodman 1969, Goodman 1967, Grolier 1997, During 1999, Takitani 2006, Raju 2006, Lietz 2010]; male wistar rat [Takitani 2008a]; Goto-Kakizaki rat [Takitani 2008b]; Bco1 (Q91XT5) [Lietz 2012, Raghuvanshi 2015]; Bco1 (G3V7N1) [Takitani 2016]; Bco2 (A3KN98), Bco1 (Q91XT5) [Takahashi 2015]

References:
[Villard 1986] Villard, L.; Bates, C.J. Carotene dioxygenase (EC 1.13.11.21) activity in rat intestine: effects of vitamin A deficiency and of pregnancy (1986), Br. J. Nutr., 56, 115-122.
[Lakshman 1989] Lakshman, M.R.; Mychkovsky, I.; Attlesey, M. Enzymatic conversion of all-trans-beta-carotene to retinal by a cytosolic enzyme from rabbit and rat intestinal mucosa (1989), Proc. Natl. Acad. Sci. USA, 86, 9124-9128.
[Goodman 1969] Goodman, D.S.; Olson, J.A. The conversion of all-trans beta-carotene into retinal (1969), Methods Enzymol., 15, 462-475.
[Goodman 1967] Goodman, D.S.; Huang, H.S.; Kanai, M.; Shiratori, T. The enzymatic conversion of all-trans beta-carotene into retinal (1967), J. Biol. Chem., 242, 3543-3554.
[Lindqvist 2002] Lindqvist, A.; Andersson, S. Biochemical properties of purified recombinant human beta-carotene 15,15'-monooxygenase (2002), J. Biol. Chem., 277, 23942-23948.
[During 1998] During, A.; Albaugh, G.; Smith, J.C., Jr. Characterization of beta-carotene 15,15'-dioxygenase activity in TC7 clone of human intestinal cell line Caco-2 (1998), Biochem. Biophys. Res. Commun., 249, 467-474.
[Grolier 1997] Grolier, P.; Duszka, C.; Borel, P.; Alexandre-Gouabau, M.C.; Azais-Braesco, V. In vitro and in vivo inhibition of beta-carotene dioxygenase activity by canthaxanthin in rat intestine (1997), Arch. Biochem. Biophys., 348, 233-238.
[Yan 2001] Yan, W.; Jang, G.F.; Haeseleer, F.; Esumi, N.; Chang, J.; Kerrigan, M.; Campochiaro, M.; Campochiaro, P.; Palczewski, K.; Zack, D.J. Cloning and characterization of a human beta,beta-carotene-15,15'-dioxygenase that is highly expressed in the retinal pigment epithelium (2001), Genomics, 72, 193-202.
[During 2001] During, A.; Smith, M.K.; Piper, J.B.; Smith, J.C. beta-Carotene 15,15'-dioxygenase activity in human tissues and cells: evidence of an iron dependency (2001), J. Nutr. Biochem., 12, 640-647.
[During 1999] During, A.; Fields, M.; Lewis, C.G.; Smith, J.C. beta-Carotene 15,15'-dioxygenase activity is responsive to copper and iron concentrations in rat small intestine (1999), J. Am. Coll. Nutr., 18, 309-315.
[Takitani 2006] Takitani, K.; Zhu, C.L.; Inoue, A.; Tamai, H. Molecular cloning of the rat beta-carotene 15,15-monooxygenase gene and its regulation by retinoic acid (2006), Eur. J. Nutr., 45, 320-326.
[Raju 2006] Raju, M.; Lakshminarayana, R.; Krishnakantha, T.P.; Baskaran, V. Micellar oleic and eicosapentaenoic acid but not linoleic acid influences the beta-carotene uptake and its cleavage into retinol in rats (2006), Mol. Cell. Biochem., 288, 7-15.
[Fierce 2008] Fierce, Y.; de Morais Vieira, M.; Piantedosi, R.; Wyss, A.; Blaner, W.S.; Paik, J. In vitro and in vivo characterization of retinoid synthesis from beta-carotene (2008), Arch. Biochem. Biophys., 472, 126-138.
[Ferrucci 2009] Ferrucci, L.; Perry, J.R.; Matteini, A.; Perola, M.; Tanaka, T.; Silander, K.; Rice, N.; Melzer, D.; Murray, A.; Cluett, C.; Fried, L.P.; Albanes, D.; Corsi, A.M.; Cherubini, A.; Guralnik, J.; Bandinelli, S.; Singleton, A.; Virtamo, J.; Walston, J.; Semba, R.D.; Frayling, T.M. Common variation in the beta-carotene 15,15-monooxygenase 1 gene affects circulating levels of carotenoids: a genome-wide association study (2009), Am. J. Hum. Genet., 84, 123-133.
[Takitani 2008a] Takitani, K.; Matsumura, H.; Nakakura, H.; Ashida, A.; Tamai, H. Expression of beta-carotene 15,15'-monooxygenase gene and retinol status in rats with puromycin aminonucleoside-induced nephrosis (2008), Biofactors, 33, 293-300.
[Takitani 2008b] Takitani, K.; Miyazaki, H.; Takaya, R.; Tamai, H. Expression of beta-carotene 15,15-monooxygenase gene and retinol status in type 2 diabetic Goto-Kakizaki rats (2008), Biofactors, 33, 77-83.
[Park 2008] Park, C.; Lee, S.; Kim, Y.; Kim, E.; Sin, H.; Oh, D.; Kim, S.; Um, S. Utilization of the recombinant human beta-carotene-15,15-monooxygenase gene in Escherichia coli and mammalian cells (2008), Biotechnol. Lett., 30, 735-741.
[Kim 2008] Kim, N.; Kim, Y.; Kim, H.; Oh, D. Optimized formation of detergent micelles of beta-carotene and retinal production using recombinant human beta, beta-carotene 15,15-monooxygenase (2008), Biotechnol. Prog., 24, 227-231.
[Lietz 2010] Lietz, G.; Lange, J.; Rimbach, G. Molecular and dietary regulation of beta,beta-carotene 15,15-monooxygenase 1 (BCMO1) (2010), Arch. Biochem. Biophys., 502, 8-16.
[Kim 2010a] Kim, Y.S.; Park, C.S.; Oh, D.K. Hydrophobicity of residue 108 specifically affects the affinity of human beta-carotene 15,15'-monooxygenase for substrates with two ionone rings (2010), Biotechnol. Lett., 32, 847-853.
[Pham 2013] Pham, D.N.; Leclerc, D.; Levesque, N.; Deng, L.; Rozen, R. beta,beta-carotene 15,15'-monooxygenase and its substrate beta-carotene modulate migration and invasion in colorectal carcinoma cells (2013), Am. J. Clin. Nutr., 98, 413-422.
[Kowatz 2013] Kowatz, T.; Babino, D.; Kiser, P.; Palczewski, K.; von Lintig, J. Characterization of human beta,beta-carotene-15,15'-monooxygenase (BCMO1) as a soluble monomeric enzyme (2013), Arch. Biochem. Biophys., 539, 214-222.
[Gong 2013] Gong, X.; Marisiddaiah, R.; Rubin, L.P. beta-Carotene regulates expression of beta-carotene 15,15'-monoxygenase in human alveolar epithelial cells (2013), Arch. Biochem. Biophys., 539, 230-238.
[Dela Sena 2013] Dela Sena, C.; Narayanasamy, S.; Riedl, K.M.; Curley, R.W.; Schwartz, S.J.; Harrison, E.H. Substrate specificity of purified recombinant human beta-carotene 15,15'-oxygenase (BCO1) (2013), J. Biol. Chem., 288, 37094-37103.
[Lietz 2012] Lietz, G.; Oxley, A.; Boesch-Saadatmandi, C.; Kobayashi, D. Importance of beta,beta-carotene 15,15-monooxygenase 1 (BCMO1) and beta,beta-carotene 9,10-dioxygenase 2 (BCDO2) in nutrition and health (2012), Mol. Nutr. Food Res., 56, 241-250.
[Raghuvanshi 2015] Raghuvanshi, S.; Reed, V.; Blaner, W.S.; Harrison, E.H. Cellular localization of ?-carotene 15,15 oxygenase-1 (BCO1) and beta-carotene 9,10 oxygenase-2 (BCO2) in rat liver and intestine (2015), Arch. Biochem. Biophys., 572, 19-27 .
[Takitani 2016] Takitani, K.; Miyazaki, H.; Koh, M.; Kishi, K.; Inoue, A.; Tamai, H. Dehydroepiandrosterone alters retinol status and expression of the beta-carotene 15,15'-monooxygenase and lecithin retinol acyltransferase genes (2016), J. Nutr. Sci. Vitaminol., 62, 12-18 .
[Yamaguchi 2014] Yamaguchi, N.; Sunto, A.; Goda, T.; Suruga, K. Competitive regulation of human intestinal beta-carotene 15,15'-monooxygenase 1 (BCMO1) gene expression by hepatocyte nuclear factor (HNF)-1alpha and HNF-4alpha (2014), Life Sci., 119, 34-39 .
[Takahashi 2015] Takahashi, H.; Kutasy, B.; Pes, L.; Paradisi, F.; Puri, P. Decidual beta-carotene-15,15'-oxygenase-1 and 2 (BCMO1,2) expression is increased in nitrofen model of congenital diaphragmatic hernia (2015), Pediatr. Surg. Int., 31, 37-43 .
[Harrison 2020] Harrison, E.H.; Kopec, R.E. Enzymology of vertebrate carotenoid oxygenases (2020), Biochim. Biophys. Acta Mol. Cell Biol. Lipids, 1865, 158653 .